MNXR173186: dATP:D-mannose 6-phosphotransferase

Reaction: alpha-D-mannose 6-phosphate (MNXM1364108) + H(+) (MNXM1) + dADP (MNXM735047) = dATP (MNXM286) + beta-D-mannose (MNXM731842)
Mass and charge balanced.
Compounds:
- alpha-D-mannose 6-phosphate (MNXM1364108; chebi:60332), C6H11O9P, charge -2, SMILES O=P([O-])([O-])OC[C@H]1O[C@H](O)[C@@H](O)[C@@H](O)[C@@H]1O
- H(+) (MNXM1; mnx:PROTON), H, charge 1, SMILES [H+]
- dADP (MNXM735047; chebi:57667), C10H12N5O9P2, charge -3, SMILES NC1=NC=NC2=C1N=CN2[C@H]1C[C@H](O)[C@@H](COP(=O)([O-])OP(=O)([O-])[O-])O1
- dATP (MNXM286; chebi:61404), C10H12N5O12P3, charge -4, SMILES NC1=NC=NC2=C1N=CN2[C@H]1C[C@H](O)[C@@H](COP(=O)([O-])OP(=O)([O-])OP(=O)([O-])[O-])O1
- beta-D-mannose (MNXM731842; chebi:28563), C6H12O6, charge 0, SMILES OC[C@H]1O[C@@H](O)[C@@H](O)[C@@H](O)[C@@H]1O
EC numbers: 2.7.1.1 (hexokinase)

The same reaction in each source database:
- ModelSEED rxn15181 (dATP:D-mannose 6-phosphotransferase; R01330): dATP + beta-D-Mannose = H+ + dADP + D-mannose-6-phosphate
